Organism: Bos taurus
Type: enzyme
General function: Replication, recombination and repair

Associated metabolites
Pyrophosphate

Protein: DNA ligase (gene LIG1, UniProt A4IFC8, BMDBP01113)